# Levocetirizine (USAN/INN)
KEGG drug D07402
Also called: Xazal (TN)

[Properties]
- Formula: C21H25ClN2O3
- Exact mass: 388.1554
- Mol weight: 388.89

[Efficacy]
- Antiallergic, H1 receptor antagonist

[Targets]
- HRH1

[Pathways of the targets]
- Neuroactive ligand-receptor interaction (hsa04080)
- Inflammatory mediator regulation of TRP channels (hsa04750)

[Metabolism]
- Enzyme: CYP3A4

[Class]
- Anti-allergic agent
- DG01557  Histamine receptor antagonist
- DG01482  Histamine receptor H1 antagonist
- Metabolizing enzyme substrate
- DG01633  CYP3A/CYP3A4 substrate
- DG02913  CYP3A4 substrate

[Classification]
- Anatomical Therapeutic Chemical (ATC) classification > R RESPIRATORY SYSTEM > R06 ANTIHISTAMINES FOR SYSTEMIC USE > R06A ANTIHISTAMINES FOR SYSTEMIC USE > R06AE Piperazine derivatives > R06AE09 Levocetirizine
- Drug groups > Anti-allergic agent > DG01557  Histamine receptor antagonist > DG01482  Histamine receptor H1 antagonist > DG01108  Levocetirizine
- Drug groups > Metabolizing enzyme substrate > DG01633  CYP3A/CYP3A4 substrate > DG02913  CYP3A4 substrate > DG01108  Levocetirizine
- Target-based classification of drugs > G Protein-coupled receptors > Rhodopsin family > Histamine > HRH1
- Drug metabolizing enzymes and transporters [br08309.html] > Drug metabolizing enzymes

[Comment]
- ATC code: R06AE09
- Chemical structure group: DG01108
- Product (DG01108): D08118<JP/US>

[Cross-references]
- CAS: 130018-77-8
- PubChem: 51091738
- PDB-CCD: LCR[PDBj]
- LigandBox: D07402
- NIKKAJI: J1.370.778B
